Skeletal Muscle Contractile Function in Heart Failure With Reduced Ejection Fraction—A Focus on Nitric Oxide
Skeletal Muscle Contractile Function in Heart Failure With Reduced Ejection Fraction—A Focus on Nitric Oxide. Lauren K. Park, et al. Front Physiol. 2022;13:872719. PMC9198547, F1

The main pathways for nitric oxide (NO) production. The dietary pathway (starting at upper left) utilizes NO3- and is facilitated by lower pO2 and pH. Ingestion of NO3−-containing foods, especially vegetables such as beetroot, start this pathway. NO3− is reduced to nitrite (NO2-) by reductases or acidic conditions and facilitated by oxyheme proteins. Then NO2- is reduced to NO under the appropriate conditions. Importantly, skeletal muscle can serve as a ‘reservoir’ for nitrate. As shown by the dashed arrows, this pathway can also ‘run in reverse’ with NO being used to create NO2- and then NO3− given the appropriate conditions. *Note: NO3− can be taken up from the circulation into the salivary glands and go through this reduction pathway again in what is known as ‘the enterosalivary pathway.’ The endogenous pathway (lower left) uses NO synthase and oxygen to create citrulline and NO. An abbreviated depiction of the organic nitrate pathway (lower right) shows the production of NO derived from pharmacologic sources, such as nitroglycerin. ALDH-2 = aldehyde dehydrogenase, P450 = cytochrome P450. Reproduced with permission from Biochimica et Biophysica Acta (BBA)—Molecular Basis of Disease. Vol 1865, Mulkareddy V, Racette SB, Coggan AR, Peterson LR. Dietary nitrate’s effects on exercise performance in heart failure with reduced ejection fraction (HF). Page Nos 735–740. Copyright Elsevier (2019).
